CENPS (Homo sapiens): relations recorded in Comparative Toxicogenomics Database

CENPS is affected by 14-Deoxy-11,12-didehydroandrographolide [PMID 22101062]; 17beta-estradiol [PMID 19167446, 23019147]; 2,3,7,8-tetrachlorodibenzodioxine [PMID 21570461, 22574217, 26377647]; BKM120 [PMID 36139627]; Enterolactone [PMID 19167446]; Resveratrol [PMID 19167446]; acetylsalicylic acid [PMID 15456535]; atrazine [PMID 22378314]; cisplatin [PMID 27392435]; copper(II) sulfate [PMID 19549813]; coumestrol [PMID 19167446]; crocidolite asbestos [PMID 25351596]; cyclosporin A [PMID 20106945, 25562108]; hydrogen peroxide [PMID 21179406]; paclitaxel [PMID 18058816]; phenobarbital [PMID 19136022, 19159669]; quinolin-8-ol [PMID 21632981]; silicon dioxide [PMID 25351596]; sotorasib [PMID 36139627]; trametinib [PMID 36139627]; troglitazone [PMID 19140230]; valproic acid [PMID 25979313, 29154799].